Regulon: BgaR regulon
Organism: Bifidobacterium animalis subsp. lactis AD011
Source: RegPrecise 3
Regulator type: Transcription factor
Size: 5 genes in 3 operons
Method: comparative genomics reconstruction; positions are relative to the first gene's start codon
Biological process: Galactosides utilization
Effector: Beta-galactosides
Regulator family: LacI
Regulator locus tag: BLA_0465
Regulog: BgaR - Bifidobacteriaceae

Regulated operons:
- bgaY-bgaZ-bgaB. Sites: AACTGTTTGCGCAATCATGC at -191 (score 5.2); CTATGTTTGCGTAAACATTC at -114 (score 5.9). Genes: bgaY (BLA_0464): Putative beta-galactoside ABC transport system, permease component 2; bgaZ (BLA_0463): Putative beta-galactoside ABC transport system, permease component 1; bgaB (BLA_0462): Beta-galactosidase (EC 3.2.1.23).
- bgaX. Site: ATATGTTTGCGCAAACATAA at -83 (score 6.4). Genes: bgaX (BLA_0461): Putative beta-galactoside ABC transport system, periplasmic component.
- bgaR. Sites: GAATGTTTACGCAAACATAG at -174 (score 5.9); GCATGATTGCGCAAACAGTT at -97 (score 5.2). Genes: bgaR (BLA_0465): Transcriptional regulator for beta-galactosides utilization, LacI family.
